Biosynthesis of dkxanthene 530, dkxanthene 556, dkxanthene, dkxanthene 504 and 9 more in Stigmatella aurantiaca DW4/3-1

Organism: Stigmatella aurantiaca DW4/3-1 (NCBI taxon 378806)
Biosynthetic class: NRPS, Type I; PKS
Locus: BN001209.1
Annotation: completeness unknown, quality questionable.

Compounds
- dkxanthene 530: C30H34N4O5, 530.2529 Da; SMILES OC(C(NC(/C(C)=C/C=C/C=C/C=C/C=C/C=C/C=C/[C@H]1N=C(O[C@@H]1C)/C=C/C2=CC=CN2)=O)CC(N)=O)=O
- dkxanthene 556: C32H36N4O5, 556.2686 Da; SMILES C[C@@H]1[C@@H](/C=C/C=C/C=C/C=C/C=C/C=C/C=C/C=C(C(NC(C(O)=O)CC(N)=O)=O)\C)N=C(/C=C/C2=CC=CN2)O1
- dkxanthene: C27H32N4O5, 492.2373 Da; SMILES C[C@@H]1[C@H](N=C(O1)/C=C/C2=CC=CN2)/C=C(\C)/C=C/C=C/C=C/C=C(\C)/C(=O)NC(CC(=O)N)C(=O)O; bioactivity: antifungal; database ids pubchem:139584567, npatlas:NPA05279
- dkxanthene 504: C28H32N4O5, 504.2373 Da; SMILES C[C@@H]1[C@H](N=C(O1)/C=C/C2=CC=CN2)/C=C/C=C/C=C/C=C/C=C/C=C(\C)/C(=O)NC(CC(=O)N)C(=O)O
- dkxanthene 508: C27H32N4O6, 508.2322 Da; SMILES C[C@@H]1[C@H](N=C(O1)/C=C/C2=CC=CN2)/C=C(\C)/C=C/C=C/C=C/C=C(\C)/C(=O)NC(C(C(=O)N)O)C(=O)O
- dkxanthene 518: C29H34N4O5, 518.2529 Da; SMILES C[C@@H]1[C@H](N=C(O1)/C=C/C2=CC=CN2)/C=C(\C)/C=C/C=C/C=C/C=C/C=C(\C)/C(=O)NC(CC(=O)N)C(=O)O
- dkxanthene 520: C28H32N4O6, 520.2322 Da; SMILES C[C@@H]1[C@H](N=C(O1)/C=C/C2=CC=CN2)/C=C/C=C/C=C/C=C/C=C/C=C(\C)/C(=O)NC(C(C(=O)N)O)C(=O)O
- dkxanthene 534: C29H34N4O6, 534.2478 Da; SMILES C[C@@H]1[C@H](N=C(O1)/C=C/C2=CC=CN2)/C=C(\C)/C=C/C=C/C=C/C=C/C=C(\C)/C(=O)NC(C(C(=O)N)O)C(=O)O
- dkxanthene 544: C31H36N4O5, 544.2686 Da; SMILES C[C@@H]1[C@H](N=C(O1)/C=C/C2=CC=CN2)/C=C(\C)/C=C/C=C/C=C/C=C/C=C/C=C(\C)/C(=O)NC(CC(=O)N)C(=O)O
- dkxanthene 548: C30H36N4O6, 548.2635 Da; SMILES C[C@@H]1[C@H](N=C(O1)/C=C/C2=CC=CN2)/C=C(\C)/C=C(\C)/C=C/C=C/C=C/C=C(\C)/C(=O)NC(C(C(=O)N)O)C(=O)O
- dkxanthene 560: C31H36N4O6, 560.2635 Da; SMILES C[C@@H]1[C@H](N=C(O1)/C=C/C2=CC=CN2)/C=C(\C)/C=C/C=C/C=C/C=C/C=C/C=C(\C)/C(=O)NC(C(C(=O)N)O)C(=O)O
- dkxanthene 574: C32H38N4O6, 574.2791 Da; SMILES C[C@@H]1[C@H](N=C(O1)/C=C/C2=CC=CN2)/C=C(\C)/C=C(\C)/C=C/C=C/C=C/C=C/C=C(\C)/C(=O)NC(C(C(=O)N)O)C(=O)O
- dkxanthene 586: C33H38N4O6, 586.2791 Da; SMILES C[C@@H]1[C@H](N=C(O1)/C=C/C2=CC=CN2)/C=C(\C)/C=C/C=C/C=C/C=C/C=C/C=C/C=C(\C)/C(=O)NC(C(C(=O)N)O)C(=O)O

Genes, in cluster order
- dkxA (CAQ34914.1): putative L-prolyl AMP-ligase. predicted role: biosynthetic, additional; domain order AMP-binding
- dkxB (CAQ34915.1): putative L-prolyl-S-PCP Dehydrogenase. predicted role: biosynthetic, additional; domains Acyl-CoA_dh_N, Acyl-CoA_dh_M, Acyl-CoA_dh_1
- dkxE (CAQ34916.1): polyketide synthase. predicted role: biosynthetic, additional; domain order PKS_KS(Hybrid-KS) - PKS_PP
- dkxF (CAQ34917.1): polyketide synthase. predicted role: biosynthetic; domain order PKS_KS(Hybrid-KS) - PKS_KR - PKS_PP
- dkxG (CAQ34918.1): nonribosomal peptide synthetase/ polyketide synthase. predicted role: biosynthetic; domain order Heterocyclization - AMP-binding - PCP - PKS_KS(Hybrid-KS) - PKS_AT - PKS_DH - PKS_KR - PKS_PP
- dkxH (CAQ34919.1): polyketide synthase. predicted role: biosynthetic; domain order PKS_KS(Hybrid-KS) - PKS_AT - PKS_DH - PKS_KR - ACP
- dkxI (CAQ34920.1): polyketide synthase. predicted role: biosynthetic; domain order PKS_KS(Hybrid-KS) - PKS_AT - PKS_DH2 - PKS_KR - PKS_PP
- dkxJ (CAQ34921.1): nonribosomal peptide synthetase. predicted role: biosynthetic; domain order Condensation_LCL - AMP-binding - PCP - Thioesterase
- dkxK (CAQ34922.1): putative phospholipase, patatin-like
- dkxL (CAQ34923.1): putative anion-transporting ATPase
- dkxP (CAQ34924.1): hypothetical protein
- dkxQ (CAQ34925.1): putative polyketide synthase. predicted role: biosynthetic, additional; domain order oMT - PKS_KR
- dkxR (CAQ34926.1): putative polyketide synthase. predicted role: biosynthetic, additional; domain order PKS_PP
- dkxS (CAQ34927.1): putative radical SAM protein. predicted role: biosynthetic; domains TIGR03975, PF04055
- dkxN (CAQ34928.1): polyketide synthase. predicted role: biosynthetic; domain order PKS_KS(Hybrid-KS) - PKS_AT - PKS_DH - PKS_KR - PKS_PP
- dkxT (CAQ34929.1): putative polyketide synthase. predicted role: biosynthetic; domain order PKS_KS(Hybrid-KS) - PKS_AT
- dkxO (CAQ34930.1): type II thioesterase. predicted role: biosynthetic, additional; domain order Thioesterase

References: PMID 18721748